Causal activity model. Organism: Homo sapiens.

1. protein binding, enabled by IP6K2 [physical interaction: PMID 24657168]
   input: TTI1 [PMID 24657168]

2. protein-containing complex binding, enabled by IP6K2 [direct assay: PMID 24657168]
   input: TTT Hsp90 cochaperone complex [PMID 24657168]

3. activity of IP6K2 [direct assay: PMID 24657168]
   is causally upstream of or within step 4 (positive regulation of peptidyl-serine phosphorylation) [direct assay: PMID 24657168]

4. positive regulation of peptidyl-serine phosphorylation
   input: TTI1 [PMID 24657168]; TELO2 [PMID 24657168]; TP53 [PMID 24657168]

5. activity of IP6K2 [direct assay: PMID 24657168]
   is causally upstream of or within step 6 (protein stabilization) [direct assay: PMID 24657168]

6. protein stabilization
   input: PRKDC [PMID 24657168]; ATM [PMID 24657168]

7. activity of IP6K2 [direct assay: PMID 24657168]
   is causally upstream of or within step 8 (positive regulation of protein K48-linked ubiquitination) [direct assay: PMID 24657168]

8. positive regulation of protein K48-linked ubiquitination
   input: TTI1 [PMID 24657168]

9. activity of IP6K2 [direct assay: PMID 24657168]
   is causally upstream of or within step 10 (positive regulation of protein binding) [direct assay: PMID 24657168]

10. positive regulation of protein binding
   input: TELO2 [PMID 24657168]; PRKDC [PMID 24657168]

11. activity of IP6K2 [direct assay: PMID 24657168]
   is causally upstream of or within step 12 (positive regulation of protein binding) [direct assay: PMID 24657168]

12. positive regulation of protein binding
   input: TELO2 [PMID 24657168]; ATM [PMID 24657168]

13. activity of IP6K2 [direct assay: PMID 24657168]
   is causally upstream of or within step 14 (positive regulation of protein serine/threonine kinase activity) [direct assay: PMID 24657168]

14. positive regulation of protein serine/threonine kinase activity
   input: CSNK2A1 [PMID 24657168]; NOLC1 [PMID 24657168]

15. protein serine/threonine kinase activity, enabled by CSNK2A1 [direct assay: PMID 24657168]
   part of: peptidyl-serine phosphorylation (input TELO2; input TTI1) [PMID 24657168]

16. kinase binding, enabled by TTI1 [physical interaction: PMID 24657168]
   input: IP6K2 [PMID 24657168]

17. protein binding, enabled by TTI1 [physical interaction: PMID 24657168]
   input: PRKDC [PMID 24657168]

18. protein binding, enabled by TTI1 [physical interaction: PMID 24657168]
   input: ATM [PMID 24657168]

19. activity of TTI1 [direct assay: PMID 24657168]
   is causally upstream of or within step 20 (protein stabilization) [direct assay: PMID 24657168]

20. protein stabilization
   input: PRKDC [PMID 24657168]; ATM [PMID 24657168]

21. protein kinase inhibitor activity, enabled by NOLC1 [direct assay: PMID 24657168]
   part of: negative regulation of protein serine/threonine kinase activity (input CSNK2A1) [PMID 24657168]

22. protein binding, enabled by PRKDC [physical interaction: PMID 24657168]
   input: TTI1 [PMID 24657168]

23. protein binding, enabled by ATM [physical interaction: PMID 24657168]
   input: TTI1 [PMID 24657168]

24. kinase binding, enabled by TELO2 [physical interaction: PMID 24657168]
   input: PRKDC [PMID 24657168]

25. protein binding, enabled by TELO2 [physical interaction: PMID 24657168]
   input: ATM [PMID 24657168]

26. protein binding, enabled by PRKDC [physical interaction: PMID 24657168]
   input: TELO2 [PMID 24657168]

27. protein binding, enabled by ATM [physical interaction: PMID 24657168]
   input: TELO2 [PMID 24657168]

28. activity of TELO2 [direct assay: PMID 24657168]
   is causally upstream of or within step 29 (protein stabilization) [direct assay: PMID 24657168]

29. protein stabilization
   input: PRKDC [PMID 24657168]; ATM [PMID 24657168]

30. protein-containing complex stabilizing activity, enabled by TTI1 [mutant phenotype: PMID 24657168]

31. protein-containing complex stabilizing activity, enabled by TELO2 [mutant phenotype: PMID 24657168]
Other statements:
- ATM
- IP6K2
- PRKDC
- TELO2
- TP53
- TTI1
- TTI1 (part of TTT Hsp90 cochaperone complex) [direct assay: PMID 24657168]
- TTI2 (part of TTT Hsp90 cochaperone complex) [direct assay: PMID 24657168]
- molecular_function
- positive regulation of peptidyl-serine phosphorylation
- positive regulation of protein binding
- protein stabilization

Gene products: ATM, CSNK2A1, IP6K2, NOLC1, PRKDC, TELO2, TP53, TTI1, TTI2

Model: IP6K2 Hsap PMID:24657168